Organism: Mus musculus

Ligands in cell-cell communication lists:
1. Qrfp (Orexigenic neuropeptide QRFP): listed by Baccin 2020, Cain 2020, CellChatDB v2, CellTalkDB, ConnectomeDB2025, LIANA mouse consensus, NicheNet v1, OmniPath ligrecextra; QRFP signalling; secreted signaling; stimulation; secreted ligand; curators' verdict: not expressed; PMID 25386115, 30219516, 12714592, 38897996, 23396314, 14657341, 16500002
2. Agt (Angiotensinogen): listed by NicheNet v1; predicted
3. Anxa1 (Annexin A1): listed by NicheNet v1; predicted
4. App (Amyloid-beta precursor protein): listed by NicheNet v1; predicted
5. Avp (Vasopressin-neurophysin 2-copeptin): listed by NicheNet v1; predicted
6. Cck (Cholecystokinin): listed by NicheNet v1; predicted
7. Edn1 (Endothelin-1): listed by NicheNet v1; predicted
8. Edn2 (Endothelin-2): listed by NicheNet v1; predicted
9. Edn3 (Endothelin-3): listed by NicheNet v1; predicted
10. F2 (Prothrombin): listed by NicheNet v1; predicted
11. Gast (Gastrin): listed by NicheNet v1; predicted
12. Gcg (Pro-glucagon): listed by NicheNet v1; predicted
13. Ghrl (Appetite-regulating hormone): listed by NicheNet v1; predicted
14. Gnrh1 (Progonadoliberin-1): listed by NicheNet v1; predicted
15. Grp (Gastrin-releasing peptide): listed by NicheNet v1; predicted
16. Hcrt (Hypocretin neuropeptide precursor): listed by NicheNet v1; predicted
17. Kiss1 (Metastasis-suppressor KiSS-1): listed by NicheNet v1; predicted
18. Kng1 (Kininogen-1): listed by NicheNet v1; predicted
19. Nmb (Neuromedin-B): listed by NicheNet v1; predicted
20. Nms (Neuromedin-S): listed by NicheNet v1; predicted
21. Nmu (Neuromedin-U): listed by NicheNet v1; predicted
22. Npff (Pro-FMRFamide-related neuropeptide FF): listed by NicheNet v1; predicted
23. Nps (Neuropeptide S): listed by NicheNet v1; predicted
24. Nts (Neurotensin/neuromedin N): listed by NicheNet v1; predicted
25. Oxt (Oxytocin-neurophysin 1): listed by NicheNet v1; predicted
26. Pmch (Pro-MCH): listed by NicheNet v1; predicted
27. Prok1 (Prokineticin-1): listed by NicheNet v1; predicted
28. Prok2 (Prokineticin-2): listed by NicheNet v1; predicted
29. Saa1 (Serum amyloid A-1 protein): listed by NicheNet v1; predicted
30. Tac1 (Protachykinin-1): listed by NicheNet v1; predicted
31. Tac2: listed by NicheNet v1; predicted
32. Trh (Pro-thyrotropin-releasing hormone): listed by NicheNet v1; predicted
33. Uts2 (Urotensin-2): listed by NicheNet v1; predicted
34. Uts2b (Urotensin-2B): listed by NicheNet v1; predicted
35. Xcl1 (Lymphotactin): listed by NicheNet v1; predicted

Receptor: Qrfpr
Protein name: Pyroglutamylated RF-amide peptide receptor